EC 1.2.3.14, abscisic-aldehyde oxidase (SABIO-RK enzyme)
Other names: abscisic-aldehyde:oxygen oxidoreductase; abscisic aldehyde oxidase; AAO3; AOd; AOdelta
Class: Oxidoreductases > Acting on the aldehyde or oxo group of donors > With oxygen as acceptor

Reactions measured:
- H2O + O2 + Abscisic aldehyde <-> H2O2 + Abscisate
- H2O + 2,6-Dichloroindophenol + Cinnamaldehyde <-> Cinnamic acid + Reduced 2,6-dichlorophenolindophenol
- H2O + O2 + 1-Naphthaldehyde <-> H2O2 + 1-Naphthoic acid
- H2O + O2 + Benzaldehyde <-> H2O2 + Benzoate